MNXR134514: thebaine,2-oxoglutarate:oxygen oxidoreductase (3-O-demethylating)

Reaction: thebaine = oripavine
Not balanced or not checked.
Compounds:
- thebaine (MNXM2564; chebi:59953), C19H22NO3, charge 1, SMILES COC1=CC=C2C[C@@H]3C4=CC=C(OC)[C@@H]5OC1=C2[C@]45CC[NH+]3C
- oripavine (MNXM737665; chebi:194499), C18H20NO3, charge 1, SMILES COC1=CC=C2[C@H]3CC4=CC=C(O)C5=C4[C@@]2(CC[NH+]3C)[C@H]1O5
EC numbers: 1.14.11.32 (codeine 3-O-demethylase)

The same reaction in each source database:
- ModelSEED rxn03476 (thebaine,2-oxoglutarate:oxygen oxidoreductase (3-O-demethylating); R05127): Thebaine = Oripavine
